# glycerophosphocholine phosphodiesterase
EC 3.1.4.2
Class: Hydrolases > Acting on ester bonds > Phosphoric-diester hydrolases
Systematic name: sn-glycero-3-phosphocholine glycerophosphohydrolase
Also called: glycerophosphinicocholine diesterase; glycerylphosphorylcholinediesterase; sn-glycero-3-phosphorylcholine diesterase; glycerolphosphorylcholine phosphodiesterase; glycerophosphohydrolase

[Reaction]
sn-glycero-3-phosphocholine + H2O = choline + sn-glycerol 3-phosphate

[Reactions in KEGG]
sn-Glycero-3-phosphoethanolamine + H2O <=> Ethanolamine + sn-Glycerol 3-phosphate (R01470)
sn-Glycero-3-phosphocholine + H2O <=> Choline + sn-Glycerol 3-phosphate (R01030)

[Substrates]
sn-glycero-3-phosphocholine; H2O

[Products]
choline; sn-glycerol 3-phosphate

[Pathways]
Glycerophospholipid metabolism (map00564)

[Comment]
Also acts on sn-glycero-3-phosphoethanolamine.

[Orthologs]
glycerophosphocholine phosphodiesterase GPCPD1 (GPCPD1, K18695): human GPCPD1
glycerophosphocholine phosphodiesterase (GDPD5, K28873): human GDPD5

[History]
EC 3.1.4.2 created 1961, modified 1976

[References]
DAWSON RM. Liver glycerylphosphorylcholine diesterase. Biochem J 62:689-93 (1956) PMID:13315235
HAYAISHI O and KORNBERG A. Metabolism of phospholipides by bacterial enzymes. J Biol Chem 206:647-63 (1954) PMID:13143024
WEBSTER GR et al. Glycerylphosphorylcholine diesterase activity of nervous tissue. Biochem J 65:374-7 (1957) PMID:13403918
